Pathway figure: Scheme showing the role of different signaling pathways in mediating the effect of high K intake on ROMK and BK channels in the CCD
Paper: Regulation of potassium (K) handling in the renal collecting duct. Wen-Hui Wang, et al. Pflugers Arch. ;458(1):157-168. PMC2730119, F3
Candidate Homo sapiens genes, from OCR of the figure and alias matching: SGK1, WNK4, WNK1

Caption: A scheme showing the role of different signaling pathways in mediating the effect of high K intake on ROMK and BK channels in the CCD. The circle with x indicates the inhibition of a particular signaling pathway
